Pathway figure: Adapting Secretory Proteostasis and Function through the Unfolded Protein Response
Paper: Adapting Secretory Proteostasis and Function through the Unfolded Protein Response. Madeline Y. Wong, et al. Curr Top Microbiol Immunol. ;414:1-25. PMC5860992, F1
Possible Homo sapiens genes, matched automatically to the figure's text: ATF6, EIF2A, XBP1, ATF4

Caption: Accumulation of misfolding proteins in the endoplasmic reticulum (ER) activates the transmembrane protein UPR signal transducers PERK, IRE1, and ATF6. Dimerization and auto-phosphorylation of PERK and IRE1, or trafficking to the Golgi and subsequent proteolytic processing of ATF6, result in the production of the UPR transcription factors by enhancing translation of ATF4, splicing XBP1 mRNA to yield XBP1s, and releasing ATF6f from the Golgi membrane. These transcription factors proceed to the nucleus and remodel the ER proteostasis environment by upregulating chaperones, quality control components, and other UPR target genes to maintain or recover secretory proteostasis. PERK can globally reduce the nascent protein load on the ER via phosphorylation of eIF2α, a pathway that can be similarly induced by the integrated stress response. The RNase domain of activated IRE1 degrades several ER-targeted transcripts and may play a related role.
